EC 1.4.1.21, aspartate dehydrogenase (SABIO-RK enzyme)
Other names: L-aspartate:NAD(P)+ oxidoreductase (deaminating); NAD-dependent aspartate dehydrogenase; NADH2-dependent aspartate dehydrogenase; NADP+-dependent aspartate dehydrogenase
Class: Oxidoreductases > Acting on the CH-NH(2) group of donors > With NAD(+) or NADP(+) as acceptor

Reactions measured:
- H2O + L-Aspartate + NADP+ <-> H+ + NADPH + NH3 + Oxaloacetate
- NAD+ + H2O + L-Aspartate <-> NADH + H+ + NH3 + Oxaloacetate